Pathway figure: PCNA Loaders and Unloaders—One Ring That Rules Them All
Paper: PCNA Loaders and Unloaders—One Ring That Rules Them All. Matan Arbel, et al. Genes (Basel). 2021 Nov;12(11):1812. PMC8618651, F2
Possible Homo sapiens genes, matched automatically to the figure's text: RAD18

Caption: The DDT pathways: Representation of the four DDT (DNA Damage Tolerance) pathways. Lesions in DNA may lead to fork stalling. The damaged site can be bypassed in a mutagenic manner by recruiting an error-prone (EP) trans-lesion synthesis (TLS) polymerase. This usually requires monoubiquitination of PCNA (by Rad6/Rad18, with a still ill-understood role for Rad5), although the recruitment can be independent of PCNA modification under some circumstances. Alternatively, an error-free (EF) repair pathway is controlled by PCNA polyubiquitination, allowing a homologous recombination event using the sister chromatid that may include fork reversal. In the absence of PCNA SUMOylation, the Srs2 helicase is absent, and an error-free, homologous recombination “salvage pathway” is activated.
